LEP (Homo sapiens): relations recorded in Comparative Toxicogenomics Database
Gene-to-gene relations here were derived automatically, often by joining two papers through a shared chemical. They need not mean that one gene acts on the other.

LEP catalyses a step that precedes the step catalysed by ABCB1 [PMID 16154199, 29967158, 30102254]; AGT [PMID 9312173, 17666345, 19849856, 28235592]; AKR1C2 [PMID 11158055, 19849856]; AKR1C3 [PMID 19010312, 19849856, 20036328, 25463305]; AKR1C4 [PMID 11158055, 19849856]; AKR1D1 [PMID 18624455, 19849856]; CGA [PMID 11342529, 18401014, 19228890, 19603415, 19849856, 20610540 and 5 more]; CGB3 [PMID 11342529, 19541795]; CGB5 [PMID 11342529, 19541795]; CGB8 [PMID 11342529, 19541795]; CXCL8 [PMID 15780010, 19849856]; FSHB [PMID 15967414, 16837613, 17954979, 19228890, 19849856, 20660033 and 2 more]; IFNG [PMID 9312173, 28242320, 34352350]; IL1B [PMID 11342529]; INHBA [PMID 19849856, 20660033]; INS [PMID 9312173, 20960276, 26364587]; LHB [PMID 11342529, 15525572, 15967414, 16303614, 16522735, 17379658 and 10 more]; NOS3 [PMID 9312173, 20562903]; SOD2 [PMID 11342529, 15964507, 16619034, 17895890, 18930813, 19265433 and 2 more]; SRD5A1 [PMID 19849856, 23183084, 25463305]; TGFB1 [PMID 18635743, 19849856]; TNF [PMID 9312173, 32613688].
LEP changes the state of A1BG [PMID 10965932, 23896426]; A2M [PMID 10965932, 23896426]; ABCG2 [PMID 16154199, 29967158, 30610963]; ABCG5 [PMID 17055487, 19849856]; ABCG8 [PMID 17055487, 19849856]; ADRB2 [PMID 10965932, 11752207, 16567806]; AGT [PMID 10965932, 23896426]; AHR [PMID 10478797, 19849856]; AHSG [PMID 10965932, 23896426]; ALB [PMID 10965932, 17034863, 23896426]; ALDOA [PMID 10965932, 14534351]; ALG2 [PMID 10965932, 18997320]; AMBP [PMID 10965932, 23896426]; APCS [PMID 10965932, 23896426]; APLP1 [PMID 10965932, 24855651]; APLP2 [PMID 10965932, 24855651]; APOA1 [PMID 10965932, 23896426]; APOA2 [PMID 10965932, 23896426]; APOA4 [PMID 10965932, 23896426]; APOB [PMID 10965932, 23896426]; APOE [PMID 10965932, 23896426]; APOL1 [PMID 10965932, 23896426]; APP [PMID 10965932, 15699049, 16266835, 16325427, 16404590, 16648635 and 4 more]; AR [PMID 12676605, 17021048, 17804755, 19849856, 20438827]; ARG1 [PMID 10965932, 15248756, 18802628].
LEP changes the state of ARNT [PMID 10965932, 11739637]; ARRB2 [PMID 11342529, 25191754]; ASPA [PMID 10965932, 17027983, 17194761]; ATP5PF [PMID 11342529, 15949477]; ATXN3 [PMID 10965932, 17300980]; BCL2 [PMID 11342529, 17136320]; BDKRB1 [PMID 10965932, 11880373]; BID [PMID 9312173, 10965932, 11342529, 12432279, 15126337, 16606632 and 5 more]; C1QB [PMID 10965932, 23896426]; C1QC [PMID 10965932, 23896426]; C1R [PMID 10965932, 23896426]; C1S [PMID 10965932, 23896426]; C3 [PMID 10965932, 23896426]; C4B [PMID 10965932, 23896426]; C4BPA [PMID 10965932, 23896426]; C4BPB [PMID 10965932, 23896426]; C5 [PMID 10965932, 23896426]; C6 [PMID 10965932, 23896426]; C8A [PMID 10965932, 23896426]; C8B [PMID 10965932, 23896426]; C8G [PMID 10965932, 23896426]; CARM1 [PMID 11342529, 20360387]; CASP3 [PMID 9312173, 10222263, 10965932, 11342529, 15126337, 16472982 and 9 more]; CASP7 [PMID 9312173, 10222263]; CASP8 [PMID 10965932, 17970047].
LEP changes the state of CASP9 [PMID 10965932, 17339365, 29115570]; CCL2 [PMID 11342529, 19158351]; CCL5 [PMID 9312173, 13678430]; CCS [PMID 10965932, 15736924]; CDH1 [PMID 10965932, 16844947]; CDK2 [PMID 18850315, 19849856]; CDKN1A [PMID 18850315, 19849856]; CDKN1B [PMID 18850315, 19849856]; CFB [PMID 10965932, 23896426]; CFH [PMID 10965932, 23896426]; CFI [PMID 10965932, 23896426]; CHRNA4 [PMID 11517245, 19849856]; CHRNB2 [PMID 11517245, 19849856]; CLU [PMID 10965932, 23896426]; CNR2 [PMID 10617657, 10688601, 16154199, 18599552, 19237169, 29967158 and 1 more]; CP [PMID 10965932, 23896426]; CPN1 [PMID 10965932, 23896426]; CPN2 [PMID 10965932, 23896426]; CREB1 [PMID 16154199, 29967158, 30610963]; CRH [PMID 19849856, 20702571]; CRHR1 [PMID 19849856, 20702571]; CSNK2A1 [PMID 10965932, 22317921]; CTNNB1 [PMID 10965932, 16844947]; CXCL10 [PMID 9312173, 13678430]; CXCL8 [PMID 10871313, 10965932, 16154199, 16606632, 19147270, 19263519 and 2 more].
LEP changes the state of CYCS [PMID 9312173, 10222263, 10356289, 10358093]; CYP17A1 [PMID 14522586, 19849856]; CYP2C9 [PMID 19849856, 21768169]; DCD [PMID 10965932, 23896426]; DISC1 [PMID 11342529, 16293762]; DSP [PMID 10965932, 23896426]; EDN1 [PMID 19849856, 21795739]; EEF1A1 [PMID 10965932, 14534351]; ENO1 [PMID 10965932, 14534351]; ESR1 [PMID 9048584, 10965932, 11342529, 14640689, 15993745, 20360387 and 1 more]; ESR2 [PMID 15993745, 19849856, 19913605, 24631339]; F12 [PMID 10965932, 23896426]; F13B [PMID 10965932, 23896426]; F2 [PMID 10965932, 23896426]; FADD [PMID 10965932, 17970047]; FAS [PMID 10965932, 17970047]; FCN3 [PMID 10965932, 23896426]; FGA [PMID 10965932, 23896426]; FN1 [PMID 10965932, 23896426]; FOS [PMID 10965932, 22561169]; FOXO1 [PMID 19849856, 21768169]; G6PC1 [PMID 19849856, 21768169]; GAPDH [PMID 10965932, 14534351]; GCLC [PMID 10965932]; GH1 [PMID 10965932, 12915731, 15772906, 19849856].
LEP changes the state of GLP1R [PMID 11342529, 25191754]; GLRA1 [PMID 10965932, 16842826]; GNRH1 [PMID 10566683, 19849856]; GRK2 [PMID 11342529, 25191754]; GSN [PMID 10965932, 23896426]; GUCY1A1 [PMID 9312173, 10965932, 22171090]; GUCY1B1 [PMID 9312173, 10965932, 22171090]; HBA1 [PMID 10965932, 23896426]; HBA2 [PMID 10965932, 23896426]; HBB [PMID 10965932, 23896426]; HBEGF [PMID 10965932, 12972402]; HDAC1 [PMID 10965932, 16439135, 34800614]; HDAC3 [PMID 10965932, 34800614]; HDAC4 [PMID 10965932, 16439135]; HDAC8 [PMID 10965932, 16681389]; HIF1A [PMID 10965932, 11739637]; HMOX1 [PMID 10965932, 17244614]; HNF4A [PMID 19849856, 21768169]; HP [PMID 10965932, 23896426]; HPR [PMID 10965932, 23896426]; HPRT1 [PMID 9312173, 22303861, 28454271]; HPX [PMID 10965932, 23896426]; HRG [PMID 10965932, 23896426]; HRH2 [PMID 11342529]; HRNR [PMID 10965932, 23896426].
LEP changes the state of HSD17B10 [PMID 19849856, 25526675]; HSF1 [PMID 10965932, 16460681, 17244614]; HSPA1A [PMID 10965932, 16460681, 17244614]; ICAM1 [PMID 10965932, 16606632]; IDH3A [PMID 10965932, 16737955]; IDH3G [PMID 10965932, 16737955]; IDO1 [PMID 9312173, 16834326]; IFNG [PMID 9312173, 10965932, 13678430, 17150331]; IGF1 [PMID 9648927, 10965932, 15809018, 19849856]; IGF1R [PMID 9648927, 10965932]; IGF2 [PMID 9648927, 10965932]; IGFALS [PMID 10965932, 23896426]; IGFBP1 [PMID 19849856, 20085912, 26604029]; IGFBP2 [PMID 15809018, 19849856]; IGFBP3 [PMID 15809018, 19849856]; IGH [PMID 10965932, 23896426]; IGHA1 [PMID 10965932, 23896426]; IGHG1 [PMID 10965932, 23896426]; IGHG4 [PMID 10965932, 23896426]; IGHM [PMID 10965932, 23896426]; IGK [PMID 10965932, 23896426]; IGKV1-17 [PMID 10965932, 23896426]; IGKV3-20 [PMID 10965932, 23896426]; IGKV3D-15 [PMID 10965932, 23896426]; IGL [PMID 10965932, 23896426].
LEP changes the state of IGLV3-21 [PMID 10965932, 23896426]; IKBKB [PMID 10965932, 17029595]; IL10 [PMID 9312173, 10965932, 13678430, 17150331]; IL11 [PMID 19849856, 20074812]; IL12A [PMID 19849856, 20130130]; IL12B [PMID 19849856, 20130130]; IL1B [PMID 2107032, 8980878, 9368606, 10965932, 12813001, 16154199 and 1 more]; IL2 [PMID 11342529, 22429591]; IL3 [PMID 1530641, 10965932]; IL5 [PMID 9312173, 13678430]; IL6 [PMID 10965932, 16134523, 16606632, 17000234, 19263519, 19849856 and 1 more]; IL6ST [PMID 10965932, 16606632]; INHBA [PMID 11342529, 17636213, 19849856, 20074812]; INS [PMID 10965932, 16362452, 16969698, 27920530, 31555879]; ITIH1 [PMID 10965932, 16768462, 23896426]; ITIH2 [PMID 10965932, 16768462, 23896426]; ITIH3 [PMID 10965932, 23896426]; ITIH4 [PMID 10965932, 23896426]; JCHAIN [PMID 10965932, 23896426]; JUN [PMID 10965932, 22561169]; JUP [PMID 10965932, 23896426]; KLK3 [PMID 10965932, 17253189]; KLKB1 [PMID 10965932, 23896426]; KNG1 [PMID 10965932, 23896426]; KRT1 [PMID 10965932, 23896426].
LEP changes the state of KRT10 [PMID 10965932, 23896426]; KRT14 [PMID 10965932, 23896426]; KRT16 [PMID 10965932, 23896426]; KRT2 [PMID 10965932, 23896426]; KRT5 [PMID 10965932, 23896426]; KRT6A [PMID 10965932, 23896426]; KRT9 [PMID 10965932, 23896426]; LATS1 [PMID 10965932, 35027733]; LATS2 [PMID 10965932, 35027733]; LBP [PMID 10965932, 23896426]; MDM2 [PMID 10965932, 16965791]; MDM4 [PMID 10965932, 16965791]; MGMT [PMID 10965932, 12549918, 12974631]; MID1 [PMID 10965932, 16529770]; MMP2 [PMID 11342529, 11929863, 17561096]; MMP3 [PMID 10965932, 12972402, 16009159, 19849856]; MMP7 [PMID 16009159, 19849856]; MMP9 [PMID 10965932, 16606632, 17137715]; MT1A [PMID 9312173, 10548558, 10965932, 20329713, 22242602]; MT2A [PMID 1459136, 10965932, 11087412, 15698955, 16460681, 17224279 and 1 more]; MT3 [PMID 10965932, 11087412, 11994011, 12081484, 12220637, 12405537 and 8 more]; MTF1 [PMID 1459136, 10965932, 16460681, 21883094]; NCOA1 [PMID 19849856, 21768169]; NFKB1 [PMID 15901486, 24631339]; NFKBIA [PMID 10965932, 17029595].
LEP changes the state of NME1 [PMID 10965932, 14534351]; NR1I2 [PMID 14613717, 16054614, 19849856, 21291553]; NR1I3 [PMID 19849856, 21768169]; NR3C1 [PMID 16507850, 17509631, 18060946, 19849856]; ORM1 [PMID 8946472, 16901474, 19849856]; ORM2 [PMID 8946472, 10965932, 19849856, 23896426]; P4HB [PMID 10965932, 14534351]; PARP1 [PMID 9312173, 10811113, 10965932, 11342529, 15126337, 15966574 and 14 more]; PCK1 [PMID 19849856, 21768169]; PDE4B [PMID 11342529, 16293762]; PDIA3 [PMID 10965932, 14534351]; PGLYRP2 [PMID 10965932, 14506276, 23896426]; PGR [PMID 1544902, 4375319, 7414049, 14579009, 14667981, 15189034 and 9 more]; PLG [PMID 10965932, 23896426]; PON1 [PMID 10965932, 23896426]; PPARA [PMID 16154199, 17906680, 29967158]; PRDX1 [PMID 10965932, 14534351]; PRKCD [PMID 10965932]; PRL [PMID 6197504, 10965932, 11342529, 19849856, 20074812, 26604029 and 1 more]; PRLR [PMID 6197504, 10965932, 12915731]; PRNP [PMID 11342529, 19697239]; PSPH [PMID 10965932, 14534351]; PTK2 [PMID 9312173, 9388267, 9706149, 9755104, 10811113, 10828028 and 32 more]; PZP [PMID 10965932, 23896426]; RAP1B [PMID 11342529, 21693435].
LEP changes the state of RELA [PMID 15901486, 24631339]; S100A2 [PMID 10965932, 17050004, 17239974]; S100A7 [PMID 10965932, 23896426]; S100A8 [PMID 10965932, 17050004]; S100A9 [PMID 10965932, 17050004]; SELENOP [PMID 10965932, 23896426]; SEMG1 [PMID 10965932, 16582407]; SEMG2 [PMID 10965932, 17253189]; SERPINA1 [PMID 10965932, 23896426]; SERPINA3 [PMID 10965932, 23896426]; SERPINA4 [PMID 10965932, 23896426]; SERPINA5 [PMID 10965932, 17253189]; SERPINA6 [PMID 10965932, 23896426]; SERPIND1 [PMID 10965932, 23896426]; SERPINE1 [PMID 11342529, 11681624]; SHBG [PMID 10965932, 19849856, 23896426, 25349334]; SIVA1 [PMID 10965932, 16683188]; SLC15A1 [PMID 10965932, 21712612]; SLC1A2 [PMID 10965932, 34800614]; SLC39A7 [PMID 10965932, 22317921]; SLC5A1 [PMID 10965932, 20073493]; SNCA [PMID 10965932, 25416158]; SOD1 [PMID 10965932, 16583143, 17888947, 19325915, 26694608]; SP1 [PMID 10965932, 20073493]; STAT3 [PMID 8782827, 9405487, 10201984, 12023369, 14657353, 15522880 and 1 more].
LEP changes the state of TAB1 [PMID 10965932, 16879102]; TF [PMID 8782865, 10965932, 17034863, 18546093, 23896426]; TFF1 [PMID 11342529, 20360387]; TGFB1 [PMID 11342529, 16403803, 19268487, 19849856]; TK1 [PMID 9312173, 22303861, 28454271]; TNF [PMID 2107032, 8980878, 9312173, 10965932, 12813001, 13678430 and 4 more]; TNFAIP3 [PMID 10965932, 21035309]; TNFAIP6 [PMID 10965932, 16768462]; TP53 [PMID 10965932, 11342529, 16768444, 16909841, 17136320, 17327663 and 1 more]; TP73 [PMID 10965932, 17170001]; TPI1 [PMID 10965932, 14534351]; TRAF1 [PMID 10965932, 21035309]; TRPV1 [PMID 11278420, 16154199, 17459108, 17900568, 18550765, 21981454 and 1 more]; TTR [PMID 10965932, 17630783, 23896426]; TUFM [PMID 10965932, 14534351]; VEGFA [PMID 10965932, 16606632, 16888808, 19849856]; VTN [PMID 10965932, 23896426]; XPA [PMID 10783332, 10965932, 15265038, 17512921, 28552776]; YY1 [PMID 10965932, 34800614].
LEP controls consumption of fatty acid [PMID 11342529]; menadione [PMID 11342529].
LEP controls expression of BCL2 [PMID 36907275]; CASP2; CASP3 [PMID 23850738]; CCL2 [PMID 11342529]; CDKN1A; COL1A1; CYP19A1; DDIT3 [PMID 36907275]; HSPA5 [PMID 36907275]; MMP13 [PMID 17502362]; PCNA; SLC25A14 [PMID 19763737]; STAR [PMID 19849856]; TNF.
LEP controls production of 3',5'-cyclic AMP [PMID 11342529]; 4-hydroxy-17beta-estradiol [PMID 24631339]; Manganese [PMID 10965932]; Selenium [PMID 10965932]; Zinc deficiency [PMID 10965932]; anandamide [PMID 16154199, 29967158]; nitric oxide [PMID 9312173]; progesterone [PMID 19849856]; reactive oxygen species [PMID 11342529]; superoxide [PMID 11342529].
LEP has its expression controlled by IL6 [PMID 18316168]; INS [PMID 23086663, 26200599, 28628672, 31596606]; MT1A [PMID 18316168].
LEP has its state changed by ADCYAP1 [PMID 16048798, 19926922]; ADCYAP1R1 [PMID 16048798, 19926922]; ADIPOQ [PMID 16048798, 19081562]; AKR1C4 [PMID 16048798, 21570127]; BMP2 [PMID 16048798, 20639315, 23313114]; CGA [PMID 16048798, 20926582]; CGB3 [PMID 16048798, 16085667, 18191855, 18832102, 19368227, 19541795 and 12 more]; CGB5 [PMID 16048798, 16085667, 18191855, 18832102, 19368227, 19541795 and 12 more]; CGB8 [PMID 16048798, 16085667, 18191855, 18832102, 19368227, 19541795 and 12 more]; CRH [PMID 16048798, 17170093]; CX3CL1 [PMID 16048798, 18292196]; CYP11A1 [PMID 11502818, 15819722, 16048798]; F2 [PMID 16048798, 22207716]; F2R [PMID 16048798, 22207716]; F2RL3 [PMID 16048798, 22207716]; FGF9 [PMID 16048798, 22798350, 22872763]; FLG [PMID 24380925, 29223775]; FSHB [PMID 16048798, 17099214, 17656051, 18325989, 18511507, 18535249 and 13 more]; GNRH1 [PMID 16048798, 19261682]; GSTA1 [PMID 16048798, 23650189]; GSTA3 [PMID 16048798, 18426392, 23650189]; GSTM1 [PMID 25463530, 32734539]; GSTT1 [PMID 25463530, 32734539]; HSD3B1 [PMID 16048798, 16054388]; IGF1 [PMID 16048798, 17656051, 19081562, 21239528, 21315524, 21885231 and 3 more].
LEP has its state changed by LEPR [PMID 16048798, 19849856]; LHB [PMID 16048798, 16740971, 17154301, 19617652, 19926922, 21220312 and 7 more]; NAMPT [PMID 16048798, 23315983]; NOG [PMID 16048798, 20639315]; NR5A1 [PMID 16048798, 20045459]; PAEP [PMID 15852231, 16048798]; PAPPA [PMID 16048798, 20130263]; POMC [PMID 16048798, 19489000, 21332028]; PON1 [PMID 25463530]; PRL [PMID 12650681, 16048798]; RAD50 [PMID 16048798, 21520325]; SMAD2 [PMID 16048798]; SMAD3 [PMID 16048798]; TGFB1 [PMID 16048798, 18511507]; TNF [PMID 16048798, 16891052, 19092986]; VIP [PMID 16048798, 19926922].
LEP is affected by 15-deoxy-delta(12,14)-prostaglandin J2 [PMID 11092516]; 17beta-estradiol [PMID 23850738]; 17beta-hydroxy-5alpha-androstan-3-one [PMID 18801408]; 2-(2-amino-3-methoxyphenyl)chromen-4-one [PMID 16996477, 19849856, 23850738, 28571770]; 24,25-Dihydroxyvitamin D [PMID 18379402]; 3-isobutyl-1-methyl-7H-xanthine [PMID 19186324, 23086663, 26200599, 28628672, 31596606]; 4,4'-sulfonyldiphenol [PMID 27685785]; 4-hydroxybenzoic acid [PMID 22956630]; 5-aza-2'-deoxycytidine [PMID 17502362]; AH23848 [PMID 28571770]; Adenosine, cyclic 3',5'-[hydrogen [p(s)]-phosphorothioate] [PMID 11342529]; Arsenic [PMID 20940111, 32525701]; Arsenic Trioxide [PMID 32929351]; Benzyl parahydroxybenzoate [PMID 22956630]; Butylparaben [PMID 22956630]; CCCP [PMID 11342529]; CGP 52608 [PMID 28238834]; CGS-21680 [PMID 26367767]; DDE [PMID 26200599]; DDT [PMID 25014179]; Delta(9)-tetrahydrocannabinol [PMID 26070387]; Eicosapentaenoic Acid [PMID 15949695]; Gingerenone A [PMID 26242912, 33050000]; Glucose [PMID 11342529]; LY294002 [PMID 28571770].
LEP is affected by Lactic Acid [PMID 30851411]; Monobutylphthalate [PMID 29223775]; N-[2-(4-bromocinnamylamino)ethyl]isoquinoline-5-sulfonamide [PMID 11342529, 28571770]; NS-398 [PMID 28571770]; Niacin [PMID 16887123]; Nicotinic acid [PMID 16887123]; Resveratrol [PMID 21713995, 23536519, 23717508, 24812660, 25338179]; Rosiglitazone [PMID 10548525, 12814394, 15949695, 18394743, 22763116, 23086663 and 2 more]; S-Adenosyl-L-methionine [PMID 16996477]; SB 203580 [PMID 16996477, 19849856]; Zinc deficiency [PMID 18316168]; aflatoxin B1 [PMID 27153756]; all-trans-retinoic acid [PMID 32929351]; amlodipine [PMID 18199500, 19059660]; anthra[1,9-cd]pyrazol-6(2H)-one [PMID 28571770]; arsenite(3-) [PMID 23974009]; baricitinib [PMID 23968543, 29687421]; benzo[a]pyrene [PMID 30157460]; beta-naphthoflavone [PMID 32858204]; bezafibrate [PMID 10726910]; bisphenol A [PMID 12030774, 18359623, 18417718, 23850738, 24349194, 25784278 and 13 more]; cadmium atom [PMID 35301059]; cadmium dichloride [PMID 19847775, 23921151]; caffeine [PMID 23727198, 26367767]; candesartan [PMID 17483542, 19059660].
LEP is affected by chlorpyrifos [PMID 30879083]; cobalt dichloride [PMID 12032628, 22019852]; colforsin daropate hydrochloride [PMID 26367767]; desferrioxamine B [PMID 12032628]; dexamethasone [PMID 10946865, 11092516, 19186324, 23086663, 23166830, 26200599 and 3 more]; dibenziodolium [PMID 17668557]; dioxygen [PMID 12032628, 23466666]; dobutamine [PMID 11022189]; docosahexaenoic acid [PMID 15949695]; efavirenz [PMID 21619898]; estrogen [PMID 25014179]; ethylparaben [PMID 22956630]; fenofibrate [PMID 32929351]; fenoterol [PMID 11022189]; fonofos [PMID 22847954]; gemcitabine [PMID 20531411]; genistein [PMID 11342529]; hydrogen peroxide [PMID 21179406, 26339600]; indinavir [PMID 17668557]; indometacin [PMID 23086663, 28628672]; iron(2+) sulfate (anhydrous) [PMID 21540303]; isoprenaline [PMID 11022189]; ketamine [PMID 36907275]; lead(0) [PMID 24709140]; lipopolysaccharide [PMID 18437699].
LEP is affected by lisdexamfetamine [PMID 24014142]; lopinavir [PMID 17668557]; melatonin [PMID 20738756]; menadione [PMID 16996477]; methadone [PMID 15717844]; methylparaben [PMID 22956630]; mono(2-ethylhexyl) phthalate [PMID 29223775]; nelfinavir [PMID 17668557]; nevirapine [PMID 21619898]; nickel atom [PMID 25583101]; nickel dichloride [PMID 18437699]; nickel sulfate [PMID 18832182]; olanzapine [PMID 11927762, 19512971, 32652086]; paracetamol [PMID 26690555]; parathion [PMID 22847954]; perfluorooctane-1-sulfonic acid [PMID 28011154, 30738844]; pesticide [PMID 25463530]; polychlorobiphenyl [PMID 29684222]; ponatinib [PMID 19878872]; potassium dichromate [PMID 11678601]; prochloraz [PMID 30879083]; progesterone [PMID 16048798]; propranolol [PMID 11022189]; propylparaben [PMID 22956630]; quercetin [PMID 22230496].
LEP is affected by ramipril [PMID 17483542, 19059660]; reactive oxygen species [PMID 20523355]; ritonavir [PMID 17668557]; rotenone [PMID 11342529]; roxarsone [PMID 18414637]; ruxolitinib [PMID 24883332, 26300391]; silicon dioxide [PMID 23806026]; sodium arsenite [PMID 15116095, 25879800, 34968464, 36209798, 37956786]; stavudine [PMID 17668557]; terbufos [PMID 22847954]; tofacitinib [PMID 21155605, 26300391]; tributylstannane [PMID 28011154]; trichostatin A [PMID 17502362]; triclosan [PMID 38048832]; triflumizole [PMID 23086663]; troglitazone [PMID 9727893, 10946865, 11092516, 11909685, 15824971]; zidovudine [PMID 17668557]; zinc dichloride [PMID 21540303].
LEP is in a complex with RORA.